GATA1: pathway-derived functional interactions
Reactome functional interaction network. Organism: Homo sapiens.

- GATA1 acts on [expression control, same complex, same reaction, shared input] ZFPM1.
- GATA1 acts on [expression control, same complex] LMO2, TCF12.
- GATA1 acts on [expression control] ABCB10, AGT, AHSP, APOH, ARF4, ASCC2, BCR, BLVRB, BRCA1, BTG2, CALR, CAT, CD36, CFLAR, DNAJB2, ETV4, FABP3, FAM83A, FECH, FOXO3, FTH1, GSE1, H1-5, H2AC4, HAMP, HBB, HEMGN, HERC1, HINT1, HLF, HLTF, HPN, IGSF1, IRF2BP2, JUNB, KLF1, KLF3, LCOR, LGALS3, LYL1, MINPP1, MYNN, NAA38, NFE2, NFE2L2, NFIA, NR0B2, PITHD1, PRR5, QKI, RHAG, RHBDD1, SLC11A2, SLC39A8, SLC40A1, SLC4A1, SP5, SRSF1, STAT5A, STK11, STK4, TENT5C, TESC, TFR2, TFRC, TGIF1, TOPORS, TRIM10, TRIM15, TRIM5, ZMYND8, ZSCAN31.
- GATA1 acts on and is inhibited (-) by [activation, inhibition, same complex, shared input] HDAC1.
- GATA1 acts on and is inhibited (-) by [activation, inhibition] PRMT6, SIN3A.
- GATA1 inhibits (-) [inhibition] CREBBP.
- GATA1 inhibits (-) and is acted on by [expression control, inhibition, same complex, shared input] EP300.
- GATA1 is acted on by [activation, inhibition, same complex, same reaction, shared input] MYB.
- GATA1 is acted on by [activation] CCNH, CDK7, MNAT1.
- GATA1 is acted on by [expression control, same complex, shared input] HDAC2, HEY1.
- GATA1 is acted on by [expression control, same complex] TAL1.
- GATA1 is acted on by [expression control] CEBPE, ETS1, ETS2, FLI1, FOSL2, FOXA1, FOXA2, GATA2, HNF4A, HNF4G, JUND, RXRA, SP1, SPI1, TCF7L2.
- GATA1 is functionally linked, without direction, to [same complex, shared input] ASH2L, CHD3, CHD4, DPY30, GATAD2A, GATAD2B, HDAC3, HDAC4, HDAC5, HES1, KAT2B, KMT2A, KMT2B, KMT2C, KMT2D, MBD3, MTA2, PRMT1, RBBP4, RBBP5, RBBP7, SETD1A, WDR5, ZFPM2.
- GATA1 is functionally linked, without direction, to [same complex] LDB1, LMO1, TCF3.
- GATA1 is inhibited by (-) [inhibition, same complex, shared input] CBFB, H3-3A, H3C1, H3C15, H4C1, RUNX1.